Pathway: L-threonine biosynthesis
Organism: Halothermothrix orenii (strain H 168 / OCM 544 / DSM 9562)

Class: Amino-acid biosynthesis

Sub-pathway: L-threonine from L-aspartate
Step 4 of 5: Homoserine kinase, gene thrB (Hore_08010), UniProt B8CW89, EC 2.7.1.39
  L-homoserine + ATP = O-phospho-L-homoserine + ADP + H(+) [RHEA:13985]
  Location: Cytoplasm
  Function: Catalyzes the ATP-dependent phosphorylation of L-homoserine to L-homoserine phosphate.
  Evidence for the pathway: by sequence model
